# Grk2 (G protein-coupled receptor kinase 2)

Organism: Mus musculus
Source: PhosphoSitePlus regulatory sites

Modified sites with a known effect (4):
- Y13 phosphorylation: AVLADVSyLMAMEKS | process: cell motility, altered | PMID 18369319
- Y86 phosphorylation: AKPLVEFyEEIKKYE | domain RGS | process: cell motility, altered | PMID 18369319
- Y92 phosphorylation: FYEEIKKyEKLETEE | domain RGS | process: cell motility, altered | PMID 18369319
- S670 phosphorylation: KMKNKPRsPVVELSK | function: molecular association, regulation | process: cell motility, altered | protein binding: GIT1 (disrupted) | note: activates ERK signaling in response to S1P and fibronectin | PMID 18369319

Protein type: EC 2.7.11.15; KINASE; Kinase, protein; Protein kinase, AGC; Protein kinase, Ser/Thr (non-receptor)
UniProt: Q99MK8
